# lam-2
Organism: Caenorhabditis elegans
Protein name: Laminin-like protein lam-2

Receptors in cell-cell communication lists:
1. ina-1 (Integrin alpha ina-1): listed by Armingol 2022; Cell adhesion; ecm-component; Laminin to Integrin; literature supported
2. pat-3 (Integrin beta pat-3): listed by Armingol 2022; Cell adhesion; ecm-component; Laminin to Integrin; literature supported